Inflammasome complexes: emerging mechanisms and effector functions
Inflammasome complexes: emerging mechanisms and effector functions. Vijay A. K. Rathinam, et al. Cell. ;165(4):792-800. PMC5503689, F2

Gram-negative bacterial infections lead to the activation of TLR4-TRIF-type I IFN pathway, which induces the expression of caspase-11 and GBPs. Type I interferon induction by Francisella via cGAS up regulates the expression of GBPs. Type I interferon-signaling aids in the cytosolic access of LPS and DNA leading to the activation of caspase-11 and AIM2, respectively.

Candidate Homo sapiens genes, from OCR of the figure and alias matching: TLR4, CGAS, AIM2, IL1B
